[SoxY protein]-S-sulfosulfanyl-L-cysteine
KEGG compound C21815

Properties:
* Formula: C3H5NO4S3R2

Reactions:
* [SoxY protein]-S-disulfanyl-L-cysteine + 6 Ferricytochrome c + 3 H2O <=> [SoxY protein]-S-sulfosulfanyl-L-cysteine + 6 Ferrocytochrome c + 6 H+ (R11971, EC 1.8.2.6)
* [SoxY protein]-S-sulfosulfanyl-L-cysteine + H2O <=> [SoxY protein]-S-sulfanyl-L-cysteine + Sulfate (R12096, EC 3.1.6.20)
* [SoxY protein]-L-cysteine + Thiosulfate + 2 Ferricytochrome c <=> [SoxY protein]-S-sulfosulfanyl-L-cysteine + 2 Ferrocytochrome c + 2 H+ (R12163, EC 2.8.5.2)

Comment:
* Generic compound in reaction hierarchy
